Candidate Homo sapiens genes, from OCR of the figure and alias matching: IRS1, IRS2, CBL, PIK3CA, PIK3CB, PIK3CD, PIK3CG, PIK3R3, PIK3R4, PIK3R5, PIK3R6, PIK3R1, PIK3R2, AKT1, AKT2, AKT3

Caption: A A proposed model illustrating the role of IRS neddylation in insulin signaling and cancer migration, involving C-CBL and the PI3K/AKT pathway.
Paper: Neddylation of insulin receptor substrate acts as a bona fide regulator of insulin signaling and its implications for cancer cell migration. Jun Bum Park, et al. Cancer Gene Ther. 2024;31(4):599-611. PMC11016467, F5
Pathway figure: E3 ligase activity of C-CBL is implicated in insulin signaling and cancer cell migration through IRS neddylation
